Pathway figure: The Futalosine Pathway Played an Important Role in Menaquinone Biosynthesis during Early Prokaryote Evolution
Paper: The Futalosine Pathway Played an Important Role in Menaquinone Biosynthesis during Early Prokaryote Evolution. Xiao-Yang Zhi, et al. Genome Biol Evol. 2014 Jan;6(1):149-160. PMC3914697, F1

Caption: Schematic representation of menaquinone biosynthetic pathways. MenF: isochorismate synthase, including Chorismate_bind (Pfam: PF00425) protein domain; MenD: 2-succinyl-5-enolpyruvyl-6-hydroxy-3-cyclohexene-1-carboxylate synthase, including TPP_enzyme_C (PF02775), TPP_enzyme_M (PF00205), and TPP_enzyme_N (PF02776) domains; MenH: (1R,6R)-6-hydroxy-2-succinylcyclohexa-2,4-diene-1-carboxylate synthase, including Abhydrolase_1 (PF00561) domain; MenC: o-succinylbenzoate synthase, including MR_MLE (PF01188) and MR_MLE_N (PF02746) domains; MenE: o-succinylbenzoate-CoA ligase, including AMP-binding (PF00501) domain; MenB: 1,4-dihydroxy-2-naphthoyl-CoA synthase, including ECH (PF00378) domain; MenI: 1,4-dihydroxy-2-naphthoyl-CoA thioesterase, including 4HBT (PF03061) domain; MqnA: futalosine synthase, including VitK2_biosynth (PF02621) domain; MqnB: futalosine hydrolase, including PNP_UDP_1 (PF01048) domain; MqnC: dehypoxanthinyl futalosine cyclase, including Radical_SAM (PF04055) and Radical_SAM_N (PF08497) domains; MqnD: 1,4-dihydroxy-6-naphthoate synthase, including VitK2_biosynth (PF02621) domain. *Adenosine could be a precursor to synthesize aminodeoxyfutalosine via MqnA (). The nonpolar moiety of menaquinone is displayed in blue, and the polar moiety is displayed in red.
